Organism: Mus musculus
Source: miRTarBase
Content: experimentally tested microRNA to target interactions; genes are those of the organism named

Repressed targets with strong evidence (4):
- Foxo1 (forkhead box O1): Luciferase reporter assay, qRT-PCR; PMID 32018116
- Lrp6 (low density lipoprotein receptor-related protein 6): Luciferase reporter assay, qRT-PCR, Western blot (site ACAGCAGUUUUGCUGCUUGUGCCAUAAAAG, ACAGCAGUUUUGCUGCUUGUGGGTAAAAAG); PMID 24556500
- Sdc2 (syndecan 2): Luciferase reporter assay; PMID 28045967
- Zeb2 (zinc finger E-box binding homeobox 2): Luciferase reporter assay (site tcTGTGTCTCTGCAAGTGCCATc); PMID 24245745

Weak evidence from HITS-CLIP, PMID 19536157 (2):
Prex2 Nudcd3

Weak evidence from HITS-CLIP, PMID 21258322 (2):
Gm10778 Kalrn

Weak evidence from HITS-CLIP, PMID 25083871 (4):
Nsd2 Naaa Fzd1 Slc35a1

microRNA: mmu-miR-183-5p
